A compound

[Properties]
- Formula: C14H18N2O7
- Exact mass: 326.1114
- Mol weight: 326.30

[Classification]
- Phytochemical compounds > Amino acid related compounds > Betalains > Betaxanthins

Name of this compound: Humilixanthin
KEGG compound C08548

[Cross-references]
- CAS: 111534-70-4
- PubChem: 10741
- KNApSAcK: C00001590
- NIKKAJI: J412.457J
